MNXR106200: Resistance-Nodulation-Cell Division (RND)

Reaction: hydrogencarbonate [side 1] + 2,4-dinitrophenyl-S-glutathione [side 1] + prostaglandin H2 [side 2] = hydrogencarbonate [side 2] + 2,4-dinitrophenyl-S-glutathione [side 2] + prostaglandin H2 [side 1]
Mass and charge balanced. Transport between compartments.
Compounds:
- hydrogencarbonate (MNXM1094693; chebi:17544), CHO3, charge -1, SMILES [H]OC(=O)[O-]
- 2,4-dinitrophenyl-S-glutathione (MNXM1101886; chebi:133977), C16H18N5O10S, charge -1, SMILES [NH3+][C@@H](CCC(=O)N[C@@H](CSC1=C([N+](=O)[O-])C=C([N+](=O)[O-])C=C1)C(=O)NCC(=O)[O-])C(=O)[O-]
- prostaglandin H2 (MNXM730289; chebi:57405), C20H31O5, charge -1, SMILES CCCCC[C@H](O)/C=C/[C@@H]1[C@@H](C/C=C\CCCC(=O)[O-])[C@@H]2C[C@H]1OO2
EC numbers: 2.A.60.1.5

The same reaction in each source database:
- BiGG r2303 (Resistance-Nodulation-Cell Division (RND)): Bicarbonate [extracellular] + Prostaglandin H2 [cytosol] + S-glutathionyl-2-4-dinitrobenzene [extracellular] = Bicarbonate [cytosol] + Prostaglandin H2 [extracellular] + S-glutathionyl-2-4-dinitrobenzene [cytosol]
- VMH r2303: Bicarbonate [cytosol] + prostaglandin H2(1-) [extracellular] + 1-(S-Glutathionyl)-2,4-Dinitrobenzene [cytosol] => Bicarbonate [extracellular] + prostaglandin H2(1-) [cytosol] + 1-(S-Glutathionyl)-2,4-Dinitrobenzene [extracellular]
